Pathway figure: Polymerase exchange during TLS on the lagging strand
Paper: Characterization of human translesion DNA synthesis across a UV-induced DNA lesion. Mark Hedglin, et al. eLife. 2016;5:e19788. PMC5123862, F6
Text mining of the figure suggests these Homo sapiens genes: PCNA, CPD, SAMD9L, POLN

Caption: While replicating a lagging strand template, pol δ maintains a loose association with PCNA while inserting dNTPs very fast. (1) Upon encountering a DNA lesion (X) it cannot accommodate, such as UV-induced CPD, pol δ rapidly dissociates from DNA, leaving PCNA behind. Pol δ may re-bind to the resident PCNA but pol δ-mediated DNA synthesis cannot resume until the lesion is replicated by one or more TLS pols. (2) The binding affinity of pol η for P/T DNA drives the passive exchange of pols at a blocked P/T junction. (3) Once localized to the blocked P/T junction, the resident PCNA stabilizes pol η on the DNA, increasing the efficiency of the ensuing TLS. (4) After replicating the CPD, dissociation of pol η is promoted downstream of the damage. This provides an efficient and generic pathway for pol η to depart a damaged template and, hence, limits the extent of error-prone DNA synthesis by pol η downstream of a CPD. In the event that pol η-mediated TLS across and beyond a CPD lesion terminates with a mismatched P/T junction, another TLS pol, such as pol ζ, may access the P/T junction upon pol η’s departure and faithfully extend the mismatch, allowing DNA synthesis by pol δ to resume.DOI: http://dx.doi.org/10.7554/eLife.19788.017
